KRT18P32 (Homo sapiens): relations recorded in Comparative Toxicogenomics Database

KRT18P32 is affected by S-(1,2-dichlorovinyl)-L-cysteine [PMID 35811015]; cylindrospermopsin [PMID 24921660]; lipopolysaccharide [PMID 35811015].